# hsa-miR-26a-1*
Organism: Homo sapiens
Identifier: MIMAT0004499

Regulation collected from pathway and interaction resources:
1. MYC (Myc proto-oncogene protein) inhibits (majority of sources) or activates hsa-miR-26a-1* [TransmiR; PMID 18713946, 19197161, 21941025, 23529930, 23538750, 24140063, 25691459, 26791235]
2. EZH2 (Histone-lysine N-methyltransferase EZH2) represses transcription of hsa-miR-26a-1* [TransmiR; PMID 23538750, 26781064]
3. CEBPA (CCAAT/enhancer-binding protein alpha) induces transcription of hsa-miR-26a-1* [TransmiR; PMID 26469406]
4. E2F3 (Transcription factor E2F3) induces transcription of hsa-miR-26a-1* [TransmiR; PMID 26961310]
5. E2F7 (Transcription factor E2F7) represses transcription of hsa-miR-26a-1* [TransmiR; PMID 26961310]
6. NFATC3 (Nuclear factor of activated T-cells, cytoplasmic 3) represses transcription of hsa-miR-26a-1* [TransmiR; PMID 23543060]
7. SMAD3 (SMAD family member 3) represses transcription of hsa-miR-26a-1* [TransmiR; PMID 24594795]
8. STAT3 (Signal transducer and activator of transcription 3) represses transcription of hsa-miR-26a-1* [TransmiR; PMID 23338972]
9. TAL1 (T-cell acute lymphocytic leukemia protein 1) induces transcription of hsa-miR-26a-1* [TransmiR; PMID 23857984]
10. TP53 (Cellular tumor antigen p53) induces transcription of hsa-miR-26a-1* [TransmiR; PMID 16609010]